mxe (ZFIN:ZDB-GENE-030131-9609)
GO-CAM causal activity model. Organism: Danio rerio.

Annotated activities:
- mxe acts causally upstream of or within response to virus [PMID 17371995]